ZC3H12A: innate immunity interactions
Curated in InnateDB. Organism: Homo sapiens.

- Complex of 17 interactors (physical association). anti tag coimmunoprecipitation, epithelial cell, embryonic kidney cell line, PMID 21903422
- SMAD3 interacts with ZC3H12A (physical association). coimmunoprecipitation, epithelial cell, embryonic kidney cell line, PMID 21988832; affinity chromatography technology, PMID 21988832